Frankincense
Homo sapiens, Comparative Toxicogenomics Database, MeSH D065260

Interactions in context:
- [Frankincense co-treated with myrrh resin] results in decreased phosphorylation of EGFR protein (PMID 35317323)
- [Frankincense co-treated with myrrh resin] results in decreased expression of and results in decreased secretion of HIF1A protein (PMID 35317323)
- [Frankincense co-treated with myrrh resin] results in decreased expression of HIF1A mRNA (PMID 35317323)
- [Frankincense co-treated with myrrh resin] results in decreased phosphorylation of MAPK1 protein (PMID 35317323)
- [Frankincense co-treated with myrrh resin] results in decreased phosphorylation of MAPK3 protein (PMID 35317323)
- [Frankincense co-treated with myrrh resin] results in decreased phosphorylation of MAPK8 protein (PMID 35317323)
- [Frankincense co-treated with myrrh resin] results in decreased expression of MMP9 mRNA (PMID 35317323)
- [Frankincense co-treated with myrrh resin] results in decreased expression of MMP9 protein (PMID 35317323)
- [Frankincense co-treated with myrrh resin] results in decreased expression of PECAM1 protein (PMID 35317323)
- [Frankincense co-treated with myrrh resin] results in decreased expression of and results in decreased secretion of TNF protein (PMID 35317323)
- [Frankincense co-treated with myrrh resin] results in decreased expression of TNF mRNA (PMID 35317323)
- [Frankincense co-treated with myrrh resin] results in decreased expression of VEGFA mRNA (PMID 35317323)
- [Frankincense co-treated with myrrh resin] results in decreased expression of VEGFA protein (PMID 35317323)

Effects on cell and tissue processes:
- [Frankincense co-treated with myrrh resin] results in decreased angiogenesis, in Liver, Cell Line, Tumor (PMID 35317323)
